Human-GEM: Beta oxidation of phytanic acid (peroxisomal)
Organism: Homo sapiens
20 reactions and 9 genes.

1. Phytanate:CoA ligase (AMP-forming), EC 6.2.1.24, 6.2.1.3
   ATP + CoA + (3R)-phytanic acid -> AMP + (3R)-phytanoyl-CoA + PPi  (cytosol)
   Genes: SLC27A2
   Evidence: PMID 11356164

2. Phytanate:CoA ligase (AMP-forming), EC 6.2.1.24, 6.2.1.3
   ATP + CoA + (3R)-phytanic acid -> AMP + (3R)-phytanoyl-CoA + PPi  (peroxisome)
   Genes: SLC27A2
   Evidence: PMID 11356164, 10198260, 11591435

3. phytanoyl-CoA, 2-oxoglutarate:oxygen oxidoreductase (2-hydroxylating), EC 1.14.11.18
   AKG + O2 + (3R)-phytanoyl-CoA -> (3R)-2-hydroxyphytanoyl-CoA + CO2 + succinate  (peroxisome)
   Genes: PHYH
   Evidence: PMID 8954107, 16186124, 11555634

4. 2-hydroxyacyl-CoA lyase ((3R)-2-hydroxyphytanoyl-CoA), EC 4.1.-.-
   (3R)-2-hydroxyphytanoyl-CoA -> formyl-CoA + (2R)-pristanal  (peroxisome)
   Genes: HACL1
   Evidence: PMID 10468558, 9166898

5. phytanoyl-CoA 2-hydroxylase ((2R)-pristanal), EC 1.14.11.18
   H2O + NAD+ + (2R)-pristanal -> (2R)-pristanic acid + 2 H+ + NADH  (peroxisome)
   Genes: PHYH
   Evidence: PMID 9662422, 11356164

6. very-long-chain acyl-CoA synthetase ((2R)-pristanic acid), EC 6.2.1.-
   (2R)-pristanic acid + ATP + CoA -> (2R)-pristanoyl-CoA + AMP + PPi  (peroxisome)
   Genes: SLC27A2
   Evidence: PMID 11356164, 10198260

7. alpha-methylacyl-CoA racemase ((2R)-pristanoyl-CoA), EC 5.1.99.4
   (2R)-pristanoyl-CoA <-> (2S)-pristanoyl-CoA  (peroxisome)
   Genes: AMACR
   Evidence: PMID 11060344, 11060359, 7649182

8. acyl-CoA oxidase ((2S)-pristanoyl-CoA), EC 1.3.3.6
   (2S)-pristanoyl-CoA + FAD -> FADH2 + trans-2,3-dehydropristanoyl-CoA  (peroxisome)
   Genes: ACOX2 or ACOX3
   Evidence: PMID 11356164, 9271077, 8387517, 8943006, 15599942

9. enoyl-CoA hydratase (trans-2,3-dehydropristanoyl-CoA), EC 4.2.1.17
   H2O + trans-2,3-dehydropristanoyl-CoA -> 3-hydroxypristanoyl-CoA  (peroxisome)
   Genes: HSD17B4
   Evidence: PMID 11060359, 16385454, 8902629, 9089413

10. 3-hydroxyacyl-CoA dehydrogenase (3-hydroxypristanoyl-CoA), EC 1.1.1.35, 1.1.1.211
   3-hydroxypristanoyl-CoA + NAD+ -> 3-ketopristanoyl-CoA + H+ + NADH  (peroxisome)
   Genes: HSD17B4
   Evidence: PMID 11060359, 16385454, 8902629, 9089413

11. propanoyl-CoA C-acyltransferase (3-ketopristanoyl-CoA), EC 2.3.1.176
   3-ketopristanoyl-CoA + CoA -> 4,8,12-trimethyltridecanoyl-CoA + propanoyl-CoA  (peroxisome)
   Genes: SCP2
   Evidence: PMID 10706581, 16685654

12. acyl-CoA oxidase (4,8,12-trimethyltridecanoyl-CoA), EC 1.3.3.6
   4,8,12-trimethyltridecanoyl-CoA + FAD -> (4R,8R,12R)-trimethyl-(2E)-tridecenoyl-CoA + FADH2  (peroxisome)
   Genes: ACOX3 or ACOX2
   Evidence: PMID 11356164, 9271077, 9469587

13. enoyl-CoA hydratase ((4R,8R,12R)-trimethyl-(2E)-tridecenoyl-CoA), EC 4.2.1.17
   (4R,8R,12R)-trimethyl-(2E)-tridecenoyl-CoA + H2O -> 3(R)-hydroxy-(4R,8R,12R)-trimethyl-tridecanoyl-CoA  (peroxisome)
   Genes: HSD17B4
   Evidence: PMID 11060359

14. 3-hydroxyacyl-CoA dehydrogenase (3(R)-hydroxy-(4R,8R,12R)-trimethyl-tridecanoyl-CoA), EC 1.1.1.35, 1.1.1.211
   3(R)-hydroxy-(4R,8R,12R)-trimethyl-tridecanoyl-CoA + NAD+ -> 3-oxo-(4R,8R,12R)-trimethyl-tridecanoyl-CoA + H+ + NADH  (peroxisome)
   Genes: HSD17B4
   Evidence: PMID 11060359

15. acetyl-CoA C-acyltransferase (3-oxo-(4R,8R,12R)-trimethyl-tridecanoyl-CoA), EC 2.3.1.16
   3-oxo-(4R,8R,12R)-trimethyl-tridecanoyl-CoA + CoA -> (2R,6R,10R)-trimethyl-hendecanoyl-CoA + acetyl-CoA  (peroxisome)
   Genes: ACAA1 or SCP2
   Evidence: PMID 11060359

16. alpha-methylacyl-CoA racemase ((2R,6R,10R)-trimethyl-hendecanoyl-CoA), EC 5.1.99.4
   (2R,6R,10R)-trimethyl-hendecanoyl-CoA -> (2S,6R,10R)-trimethyl-hendecanoyl-CoA  (peroxisome)
   Genes: AMACR
   Evidence: PMID 11060359

17. acyl-CoA oxidase ((2S,6R,10R)-trimethyl-hendecanoyl-CoA), EC 1.3.3.6
   (2S,6R,10R)-trimethyl-hendecanoyl-CoA + FAD -> (2S,6R,10R)-trimethyl-(2E)-hendecenoyl-CoA + FADH2  (peroxisome)
   Genes: ACOX2 or ACOX3
   Evidence: PMID 11356164, 9271077

18. enoyl-CoA hydratase ((2S,6R,10R)-trimethyl-(2E)-hendecenoyl-CoA), EC 4.2.1.17
   (2S,6R,10R)-trimethyl-(2E)-hendecenoyl-CoA + H2O -> 3(R)-hydroxy-(2S,6R,10)-trimethyl-hendecanoyl-CoA  (peroxisome)
   Genes: HSD17B4
   Evidence: PMID 11060359

19. 3-hydroxyacyl-CoA dehydrogenase (3(R)-hydroxy-(2S,6R,10)-trimethyl-hendecanoyl-CoA), EC 1.1.1.35, 1.1.1.211
   3(R)-hydroxy-(2S,6R,10)-trimethyl-hendecanoyl-CoA + NAD+ -> 3-oxo-(2S,6R,10R)-trimethyl-hendecanoyl-CoA + H+ + NADH  (peroxisome)
   Genes: HSD17B4
   Evidence: PMID 11060359

20. propanoyl-CoA C-acyltransferase (3-oxo-(2S,6R,10R)-trimethyl-hendecanoyl-CoA), EC 2.3.1.176
   3-oxo-(2S,6R,10R)-trimethyl-hendecanoyl-CoA + CoA -> 4(R),8-dimethyl-nonanoyl-CoA + propanoyl-CoA  (peroxisome)
   Genes: SCP2
   Evidence: PMID 11060359

Genes: SLC27A2, PHYH, HACL1, AMACR, ACOX2, ACOX3, HSD17B4, SCP2, ACAA1